Silver
Rattus norvegicus, Comparative Toxicogenomics Database, MeSH D012834

Silver results in decreased expression of mRNA:
- Agt, Gsr, Ptgs2, Ren, Sod1 (PMID 26277626)
- Cyp19a1 (PMID 28646569)
- Gpx1 (PMID 19781568)
- Snap25 (PMID 27693314)

Silver results in increased secretion of protein:
- Cx3cl1, Cxcl10, Cxcl2, Cxcl3, Il10, Ppbp, Sell (PMID 26702581)

Silver analog results in increased expression of mRNA:
- Cxcl2, Il1r1, Tnf (PMID 23086748)
- Il6, Nfkb1 (PMID 27417253)
- Srd5a1 (PMID 27746313)

Silver analog results in decreased expression of mRNA:
- Cyp11a1, Star (PMID 27746313)
- Cacna1a (PMID 26068065)
- Snap25 (PMID 27693314)

Silver results in decreased expression of protein:
- Dlg4, Syn1, Syp (PMID 25447321)

Silver results in increased expression of protein:
- Il1b, Tnf (PMID 20713472)
- Hmox1 (PMID 22240980)

Silver analog results in increased expression of protein:
- Lhb, Srd5a1 (PMID 27746313)
- Snap25 (PMID 27693314)

Silver results in increased phosphorylation of protein:
- Mapk8, Mapk9 (PMID 26702581)
- Ptk2 (PMID 11341783)

Silver results in increased expression of mRNA:
- Ace, Ace2 (PMID 26277626)

Silver analog results in decreased expression of protein:
- Cacna1a (PMID 26068065)
- Cyp19a1 (PMID 27746313)

Silver analog results in decreased activity of protein:
- Cat (PMID 27417253)

Silver results in increased activity of protein:
- Gsr (PMID 26277626)

Silver results in decreased activity of protein:
- Txnrd1 (PMID 21965219)

Interactions in context:
- [Silver analog co-treated with Povidone] results in decreased expression of ATP5MC2 mRNA (PMID 25194297)
- [Silver analog co-treated with Povidone] results in decreased expression of BOLA3 mRNA (PMID 25194297)
- [Silver analog co-treated with Povidone] results in increased expression of COL8A1 mRNA (PMID 25194297)
- [Silver analog co-treated with Povidone] results in decreased expression of COX17 mRNA (PMID 25194297)
- Silver binds to and affects the folding of CP protein (PMID 20965708)
- [Silver analog co-treated with Povidone] results in increased expression of CYP1A1 mRNA (PMID 25194297)
- [Silver analog co-treated with Povidone] results in decreased expression of DAD1 mRNA (PMID 25194297)
- [Citric Acid co-treated with Silver analog] results in decreased expression of DLG4 protein (PMID 25447321)
- Silver inhibits the reaction [3-N-methylspiperone binds to DRD3 protein] (PMID 10215675)
- Silver inhibits the reaction [3-N-methylspiperone binds to DRD4 protein] (PMID 10215675)
- [Silver analog co-treated with Povidone] results in decreased expression of GBP2 mRNA (PMID 25194297)
- [Silver analog co-treated with Povidone] results in increased expression of HMOX1 mRNA (PMID 25194297)
- [Silver analog co-treated with Povidone] results in decreased expression of IFI47 mRNA (PMID 25194297)
- [Silver analog co-treated with Povidone] results in decreased expression of IFIT3 mRNA (PMID 25194297)
- [Silver analog co-treated with Povidone] results in increased expression of LIMS1 mRNA (PMID 25194297)
- [Silver analog co-treated with Povidone] results in decreased expression of LMNB2 mRNA (PMID 25194297)
- [Silver analog co-treated with Citric Acid] results in increased expression of MT1A mRNA (PMID 25194297)
- [Silver analog co-treated with Povidone] affects the expression of MT1A mRNA (PMID 25194297)
- [Silver analog co-treated with Povidone] results in increased expression of NFIX mRNA (PMID 25194297)
- Silver results in increased phosphorylation of and results in increased activity of NOS3 protein (PMID 19800954)
- [Silver analog co-treated with Povidone] results in increased expression of NQO1 mRNA (PMID 25194297)
- [Silver analog co-treated with Povidone] results in decreased expression of NRM mRNA (PMID 25194297)
- [Silver analog co-treated with Povidone] results in decreased expression of NUAK2 mRNA (PMID 25194297)
- [Silver analog co-treated with Povidone] results in decreased expression of PRPF38B mRNA (PMID 25194297)
- [Silver analog co-treated with Povidone] results in decreased expression of PRR13 mRNA (PMID 25194297)
- [Silver analog co-treated with Povidone] results in decreased expression of PSENEN mRNA (PMID 25194297)
- [Silver analog co-treated with Povidone] results in increased expression of PTGS2 mRNA (PMID 25194297)
- [Silver analog co-treated with Povidone] results in increased expression of RAB14 mRNA (PMID 25194297)
- [Silver analog co-treated with Povidone] results in increased expression of RBM25L1 mRNA (PMID 25194297)
- [Silver analog co-treated with Povidone] results in decreased expression of SAMD9L mRNA (PMID 25194297)
- [Silver analog co-treated with Povidone] results in decreased expression of SELENOW mRNA (PMID 25194297)
- Silver inhibits the reaction [SLC31A1 protein results in increased import of Copper] (PMID 23123662)
- [Silver analog co-treated with Povidone] results in increased expression of SLC5A3 mRNA (PMID 25194297)
- [Silver analog co-treated with Povidone] results in decreased expression of SPARC mRNA (PMID 25194297)
- [Silver analog co-treated with Povidone] results in decreased expression of STAT2 mRNA (PMID 25194297)
- [Silver analog co-treated with Povidone] results in increased expression of SV2B mRNA (PMID 25194297)
- [Citric Acid co-treated with Silver analog] results in decreased expression of SYN1 protein (PMID 25447321)
- [Citric Acid co-treated with Silver analog] results in decreased expression of SYP protein (PMID 25447321)
- [Silver analog co-treated with Povidone] results in increased expression of TIPARP mRNA (PMID 25194297)
- [Silver analog co-treated with Povidone] results in increased expression of TMTC3 mRNA (PMID 25194297)
- [Silver analog co-treated with Povidone] results in decreased expression of TRAPPC1 mRNA (PMID 25194297)
- [Silver analog co-treated with Povidone] results in increased expression of WDFY1 mRNA (PMID 25194297)
- [Silver analog co-treated with Povidone] results in increased expression of ZFHX3 mRNA (PMID 25194297)

Effects on cell and tissue processes:
- Silver analog results in increased acid phosphatase activity, in Serum (PMID 27417253)
- Silver results in increased activation of cysteine-type endopeptidase activity involved in apoptotic process, in Cerebral Cortex, Astrocytes, Cells, Cultured (PMID 26702581)
- Silver analog results in increased alkaline phosphatase activity, in Serum (PMID 27417253)
- Silver results in decreased angiogenesis, in Ovary (PMID 28646569)
- Dizocilpine Maleate inhibits the reaction [Silver analog results in increased calcium ion import across plasma membrane], in Cerebellum, Neurons, Cells, Cultured (PMID 24291493)
- Silver analog results in increased calcium ion import across plasma membrane, in Cerebellum, Neurons, Cells, Cultured (PMID 24291493)
- Silver analog results in increased cholesterol biosynthetic process, in Plasma (PMID 27746313)
- Silver analog results in increased estrogen biosynthetic process, in Plasma (PMID 27746313)
- Silver results in decreased estrogen biosynthetic process, in Serum (PMID 28646569)
- Silver results in increased glutathione metabolic process, in Brain (PMID 26277626)
- [Silver results in increased glutathione metabolic process] which results in increased abundance of Glutathione, in Brain (PMID 26277626)
- Silver analog results in increased L-alanine:2-oxoglutarate aminotransferase activity, in Serum (PMID 27417253)
- Silver analog results in increased L-aspartate:2-oxoglutarate aminotransferase activity, in Serum (PMID 27417253)
- Silver results in increased L-aspartate:2-oxoglutarate aminotransferase activity, in Blood (PMID 26996539)
- Silver analog results in increased lipid catabolic process, in Liver (PMID 27417253)
- Silver analog results in increased lipid catabolic process, in Heart (PMID 27417253)
- Silver analog results in increased lipid catabolic process, in Kidney (PMID 27417253)
- Silver results in decreased lipid catabolic process, in Ovary (PMID 28646569)
- Silver results in decreased lipid oxidation, in Brain (PMID 26277626)
- [Silver results in decreased lipid oxidation] which results in decreased abundance of Lipid Peroxides, in Brain (PMID 26277626)
- [Silver results in decreased lipid oxidation] which results in decreased abundance of Thiobarbituric Acid Reactive Substances, in Brain (PMID 26277626)
- Silver results in increased macrophage migration, in Ovarian Follicle (PMID 28646569)
- Silver results in increased ovarian follicle atresia, in Ovarian Follicle (PMID 28646569)
- Silver results in increased positive regulation of cell death, in Neural Stem Cells, Cells, Cultured (PMID 27816694)
- Silver results in decreased positive regulation of cholesterol metabolic process, in Brain (PMID 26277626)
- [Silver results in decreased positive regulation of cholesterol metabolic process] which results in decreased abundance of 7-ketocholesterol, in Brain (PMID 26277626)
- Silver results in decreased positive regulation of glial cell differentiation, in Neural Stem Cells, Cells, Cultured (PMID 27816694)
- Silver results in increased positive regulation of JNK cascade, in Cerebral Cortex, Astrocytes, Cells, Cultured (PMID 26702581)
- Silver results in decreased positive regulation of neuron differentiation, in Neural Stem Cells, Cells, Cultured (PMID 27816694)
- Silver results in increased positive regulation of reactive oxygen species biosynthetic process, in Cerebral Cortex, Astrocytes, Cells, Cultured (PMID 26702581)
- Silver results in increased positive regulation of superoxide dismutase activity, in Brain (PMID 26277626)
- Dizocilpine Maleate inhibits the reaction [Silver analog results in increased reactive oxygen species metabolic process], in Cerebellum, Neurons, Cells, Cultured (PMID 24291493)
- Silver analog results in increased reactive oxygen species metabolic process, in Cerebellum, Neurons, Cells, Cultured (PMID 24291493)
- Dizocilpine Maleate inhibits the reaction [Silver analog affects regulation of mitochondrial membrane potential], in Cerebellum, Neurons, Cells, Cultured (PMID 24291493)
- Silver analog affects regulation of mitochondrial membrane potential, in Cerebellum, Neurons, Cells, Cultured (PMID 24291493)
- Silver analog results in decreased superoxide dismutase activity, in Liver (PMID 27417253)
- Silver analog results in decreased superoxide dismutase activity, in Heart (PMID 27417253)
- Silver analog results in decreased superoxide dismutase activity, in Kidney (PMID 27417253)
- Silver analog results in decreased testosterone biosynthetic process, in Plasma (PMID 27746313)
